Pathway: L-isoleucine biosynthesis
Organism: Cupriavidus necator (strain ATCC 17699 / DSM 428 / KCTC 22496 / NCIMB 10442 / H16 / Stanier 337) (Ralstonia eutropha)

Class: Amino-acid biosynthesis

Sub-pathway: L-isoleucine from 2-oxobutanoate
Step 2 of 4: Ketol-acid reductoisomerase (NADP(+)), gene ilvC (H16_A1037), UniProt Q0KCU2, EC 1.1.1.86
  (2R)-2,3-dihydroxy-3-methylbutanoate + NADP(+) = (2S)-2-acetolactate + NADPH + H(+) [RHEA:22068]
  (2R,3R)-2,3-dihydroxy-3-methylpentanoate + NADP(+) = (S)-2-ethyl-2-hydroxy-3-oxobutanoate + NADPH + H(+) [RHEA:13493]
  Cofactors: Mg(2+)
  Evidence for the pathway: by sequence model
